Reaction: succinyl-CoA + (S)-2,3,4,5-tetrahydrodipicolinate + H2O = CoA + N-succinyl-(2S,6S)-2,6-diaminopimelate
Not balanced or not checked.
Compounds:
- succinyl-CoA (MNXM1104774; chebi:57292), C25H35N7O19P3S, charge -5, SMILES CC(C)(COP(=O)([O-])OP(=O)([O-])OC[C@H]1O[C@@H](N2C=NC3=C2N=CN=C3N)[C@H](O)[C@@H]1OP(=O)([O-])[O-])[C@@H](O)C(=O)NCCC(=O)NCCSC(=O)CCC(=O)[O-]
- (S)-2,3,4,5-tetrahydrodipicolinate (MNXM480; chebi:16845), C7H7NO4, charge -2, SMILES O=C([O-])C1=N[C@H](C(=O)[O-])CCC1
- H2O (WATER; mnx:WATER), H2O, charge 0, SMILES [H]O[H]
- CoA (MNXM727276; chebi:57287), C21H32N7O16P3S, charge -4, SMILES CC(C)(COP(=O)([O-])OP(=O)([O-])OC[C@H]1O[C@@H](N2C=NC3=C2N=CN=C3N)[C@H](O)[C@@H]1OP(=O)([O-])[O-])[C@@H](O)C(=O)NCCC(=O)NCCS
- N-succinyl-(2S,6S)-2,6-diaminopimelate (MNXM729177; chebi:58087), C11H16N2O7, charge -2, SMILES [NH3+][C@@H](CCC[C@H](NC(=O)CCC(=O)[O-])C(=O)[O-])C(=O)[O-]

The same reaction in each source database:
- BiGG: Coenzyme A + N-Succinyl-LL-2,6-diaminoheptanedioate = H2O H2O + Succinyl-CoA + 2,3,4,5-Tetrahydrodipicolinate

Names: THDPS 2

Source identifiers: BiGG THDPS_2
MetaNetX MNXR162951
